Ligand: ginkgolide X
Type: synthetic organic

Targets:
1. glycine receptor α1 subunit [GLRA1] (antagonist, selective; pIC50 6.1; human)
2. glycine receptor α2 subunit [GLRA2] (antagonist, selective; pIC50 5.6; human)
3. glycine receptor β subunit [GLRB] (antagonist, selective; pIC50 3.5; human; when co-expressed with the α1 subunit)
4. glycine receptor β subunit [GLRB] (antagonist, selective; pIC50 3.5; human; when co-expressed with the α2 subunit)